Reaction: Carbon monoxide + reduced PGIS <-> Enzyme-ligand complex (SABIO-RK)

Homo sapiens: prostaglandin-I synthase (EC 5.3.99.4), PTGIS (Q16647). Source: Characterization of heme environment and mechanism of peroxide bond cleavage in human prostacyclin synthase (PMID 16406803).
  - Carbon monoxide + reduced PGIS => Enzyme-ligand complex; tissue aorta